Tamoxifen (part 2 of 2)
Mus musculus, Comparative Toxicogenomics Database, MeSH D013629

- Tamoxifen inhibits the reaction [lipopolysaccharide, E. coli O26-B6 results in increased expression of CXCL10 mRNA] (PMID 19533603)
- Tamoxifen inhibits the reaction [lipopolysaccharide, E. coli O26-B6 results in increased expression of CXCL10 protein] (PMID 19533603)
- [Carbon Tetrachloride co-treated with Tamoxifen] affects the expression of CXCR1 mRNA (PMID 29974145)
- [Carbon Tetrachloride co-treated with Tamoxifen] affects the expression of CYP2B10 mRNA (PMID 29974145)
- [Carbon Tetrachloride co-treated with Tamoxifen] affects the expression of CYP2C29 mRNA (PMID 29974145)
- Carbon Tetrachloride promotes the reaction [Tamoxifen results in decreased expression of CYP2E1 mRNA] (PMID 29974145)
- Carbon Tetrachloride promotes the reaction [Tamoxifen results in decreased expression of CYP2E1 protein] (PMID 29974145)
- Tamoxifen inhibits the reaction [Carbon Tetrachloride results in decreased expression of CYP2E1 mRNA] (PMID 29974145)
- Tamoxifen inhibits the reaction [Carbon Tetrachloride results in decreased expression of CYP2E1 protein] (PMID 29974145)
- [Arsenic Trioxide co-treated with Tamoxifen] results in decreased expression of DNMT1 mRNA (PMID 23159075)
- [Arsenic Trioxide co-treated with Tamoxifen] results in decreased expression of DNMT1 protein (PMID 23159075)
- [Arsenic Trioxide co-treated with Tamoxifen] results in decreased methylation of ESR1 gene (PMID 23159075)
- [Arsenic Trioxide co-treated with Tamoxifen] results in increased expression of ESR1 mRNA (PMID 23159075)
- [Arsenic Trioxide co-treated with Tamoxifen] results in increased expression of ESR1 protein (PMID 23159075)
- ESR1 protein affects the reaction [Tamoxifen results in increased expression of MMD2 mRNA] (PMID 22841776)
- ESR1 protein affects the susceptibility to Tamoxifen (PMID 22841776)
- ESR1 protein mutant form inhibits the reaction [Tamoxifen results in decreased expression of SLC9A3 mRNA] (PMID 23213263)
- [sodium arsenite co-treated with Tamoxifen] results in increased expression of ESR1 protein (PMID 16712894)
- Tamoxifen binds to and results in increased activity of ESR1 protein mutant form (PMID 21873215, 23213263)
- Tamoxifen inhibits the reaction [ESR1 protein mutant form results in decreased expression of SLC9A3 mRNA] (PMID 23213263)
- Tamoxifen inhibits the reaction [ESR1 protein mutant form results in decreased expression of SLC9A3 protein] (PMID 23213263)
- Tamoxifen inhibits the reaction [manganese chloride results in decreased expression of ESR1 protein] (PMID 29183790)
- Tamoxifen promotes the reaction [Estradiol results in increased expression of ESR1 protein] (PMID 19340542)
- Tamoxifen promotes the reaction [Linseed Oil results in decreased expression of ESR1 protein] (PMID 21138602)
- Linseed Oil inhibits the reaction [Tamoxifen results in decreased expression of ESR2 mRNA] (PMID 21138602)
- Tamoxifen inhibits the reaction [bisphenol A results in increased expression of GFAP protein] (PMID 16860915)
- Tamoxifen inhibits the reaction [Estradiol results in increased expression of GH mRNA] (PMID 22349083)
- Tamoxifen inhibits the reaction [Carbon Tetrachloride results in increased expression of GPT protein] (PMID 29974145)
- [Carbon Tetrachloride co-treated with Tamoxifen] affects the expression of GSTM1 mRNA (PMID 29974145)
- [Allura Red AC Dye co-treated with Tamoxifen] results in increased expression of GZMA mRNA (PMID 35468944)
- [Allura Red AC Dye co-treated with Tamoxifen] results in increased expression of GZMB mRNA (PMID 35468944)
- [Carbon Tetrachloride co-treated with Tamoxifen] affects the expression of HGF mRNA (PMID 29974145)
- fatostatin inhibits the reaction [Tamoxifen results in increased expression of HMGCR mRNA] (PMID 35944649)
- fatostatin inhibits the reaction [Tamoxifen results in increased expression of HMGCR protein] (PMID 35944649)
- Tamoxifen inhibits the reaction [Dietary Fats results in increased expression of HSPA5 protein] (PMID 23038002)
- Tamoxifen inhibits the reaction [[Methionine deficiency co-treated with Choline deficiency] results in increased expression of HSPA5 protein] (PMID 23038002)
- [Tamoxifen co-treated with Zearalenone] results in increased expression of ID2 mRNA (PMID 30138655)
- [Carbon Tetrachloride co-treated with Tamoxifen] affects the expression of IFNA1 mRNA (PMID 29974145)
- [Carbon Tetrachloride co-treated with Tamoxifen] affects the expression of IFNB1 mRNA (PMID 29974145)
- [Allura Red AC Dye co-treated with Tamoxifen] results in increased expression of IFNG mRNA (PMID 35468944)
- Tamoxifen inhibits the reaction [IFNG protein results in increased metabolism of Nitric Oxide] (PMID 19446535)
- Tamoxifen inhibits the reaction [bisphenol A inhibits the reaction [lipopolysaccharide, Escherichia coli O111 B4 results in increased secretion of IL6 protein]] (PMID 31416231)
- Tamoxifen inhibits the reaction [Estradiol inhibits the reaction [lipopolysaccharide, Escherichia coli O111 B4 results in increased secretion of IL6 protein]] (PMID 31416231)
- Tamoxifen inhibits the reaction [Estriol affects the reaction [Lipopolysaccharides results in increased expression of IL6 protein]] (PMID 8979148)
- Tamoxifen inhibits the reaction [lipopolysaccharide, E. coli O26-B6 results in increased expression of IL6 mRNA] (PMID 19533603)
- Tamoxifen inhibits the reaction [lipopolysaccharide, E. coli O26-B6 results in increased expression of IL6 protein] (PMID 19533603)
- Tamoxifen inhibits the reaction [Lipopolysaccharides results in increased secretion of IL6 mRNA] (PMID 15953991)
- Tamoxifen inhibits the reaction [Lipopolysaccharides results in increased secretion of IL6 protein] (PMID 15953991)
- [Allura Red AC Dye co-treated with Tamoxifen] results in increased expression of KLRC1 mRNA (PMID 35468944)
- [Allura Red AC Dye co-treated with Tamoxifen] results in increased expression of KLRD1 mRNA (PMID 35468944)
- SREBF2 protein promotes the reaction [Tamoxifen results in increased expression of LDLR mRNA] (PMID 35944649)
- SREBF2 protein promotes the reaction [Tamoxifen results in increased expression of LDLR protein] (PMID 35944649)
- Tamoxifen results in decreased phosphorylation of and results in decreased activity of MAPK1 protein (PMID 19393235)
- Tamoxifen results in decreased phosphorylation of and results in decreased activity of MAPK3 protein (PMID 19393235)
- Tamoxifen inhibits the reaction [Dietary Fats results in increased phosphorylation of MAPK8 protein] (PMID 23038002)
- Tamoxifen inhibits the reaction [[Methionine deficiency co-treated with Choline deficiency] results in increased phosphorylation of MAPK8 protein] (PMID 23038002)
- Tamoxifen inhibits the reaction [Dietary Fats results in increased phosphorylation of MAPK9 protein] (PMID 23038002)
- Tamoxifen inhibits the reaction [[Methionine deficiency co-treated with Choline deficiency] results in increased phosphorylation of MAPK9 protein] (PMID 23038002)
- Quercetin promotes the reaction [Tamoxifen results in decreased expression of MKI67 protein] (PMID 15067354)
- Tamoxifen inhibits the reaction [bisphenol A inhibits the reaction [Cadmium results in increased expression of MT1 protein]] (PMID 11771854)
- [Allura Red AC Dye co-treated with Tamoxifen] results in increased expression of NKG7 mRNA (PMID 35468944)
- Tamoxifen inhibits the reaction [Estradiol inhibits the reaction [Lipopolysaccharides results in increased expression of NOS2 protein]] (PMID 15256495)
- Tamoxifen inhibits the reaction [Estradiol results in increased expression of NOS2 mRNA] (PMID 17873880)
- Tamoxifen inhibits the reaction [Estradiol results in increased expression of NOS3 mRNA] (PMID 17873880)
- Tamoxifen binds to and results in increased activity of NR1I2 protein (PMID 33049310)
- Tamoxifen inhibits the reaction [Tetradecanoylphorbol Acetate results in increased activity of ODC1 protein] (PMID 12628514)
- [Carbon Tetrachloride co-treated with Tamoxifen] affects the expression of OSMR mRNA (PMID 29974145)
- Tamoxifen promotes the reaction [[SP1 protein binds to PEMT promoter] which results in decreased expression of PEMT mRNA] (PMID 20150657, 20150657)
- Tamoxifen binds to and results in decreased activity of PPARG protein (PMID 33049310)
- Tamoxifen inhibits the reaction [Estradiol inhibits the reaction [Lipopolysaccharides results in increased expression of PTGS2 protein]] (PMID 15256495)
- Tamoxifen inhibits the reaction [manganese chloride results in decreased expression of SLC1A2 mRNA] (PMID 29183790)
- Tamoxifen inhibits the reaction [manganese chloride results in decreased expression of SLC1A2 protein] (PMID 29183790)
- Tamoxifen inhibits the reaction [manganese chloride results in decreased expression of SLC1A3 mRNA] (PMID 29183790)
- Tamoxifen inhibits the reaction [manganese chloride results in decreased expression of SLC1A3 protein] (PMID 29183790)
- Tamoxifen inhibits the reaction [bisphenol A results in increased phosphorylation of and results in increased activity of SMAD1 protein] (PMID 16860915)
- [Tamoxifen co-treated with Zearalenone] results in increased expression of SMAD3 mRNA (PMID 30138655)
- [Carbon Tetrachloride co-treated with Tamoxifen] affects the expression of SOD2 mRNA (PMID 29974145)
- Vitamin D inhibits the reaction [Tamoxifen results in increased expression of SREBF1 mRNA] (PMID 38191086)
- fatostatin inhibits the reaction [Tamoxifen results in increased expression of SREBF2 mRNA] (PMID 35944649)
- fatostatin inhibits the reaction [Tamoxifen results in increased expression of SREBF2 protein] (PMID 35944649)
- Tamoxifen results in increased expression of and affects the localization of SREBF2 protein (PMID 35944649)
- Tamoxifen inhibits the reaction [bisphenol A results in increased phosphorylation of and results in increased activity of STAT3 protein] (PMID 16860915)
- Tamoxifen inhibits the reaction [manganese chloride results in decreased expression of TGFA protein] (PMID 29183790)
- Tamoxifen inhibits the reaction [manganese chloride results in decreased expression of TH mRNA] (PMID 29183790)
- Tamoxifen inhibits the reaction [manganese chloride results in decreased expression of TH protein] (PMID 29183790)
- Tamoxifen inhibits the reaction [Dietary Fats results in increased expression of TNF mRNA] (PMID 23038002)
- Tamoxifen inhibits the reaction [Estriol promotes the reaction [Lipopolysaccharides results in increased expression of TNF protein]] (PMID 8979148)
- Tamoxifen inhibits the reaction [[Methionine deficiency co-treated with Choline deficiency] results in increased expression of TNF mRNA] (PMID 23038002)
- Tamoxifen inhibits the reaction [Okadaic Acid results in increased expression of TNF protein] (PMID 10757128)
- [Tamoxifen results in decreased susceptibility to CpG ODN 1826] which results in decreased expression of TNF protein (PMID 28811679)
- [Carbon Tetrachloride co-treated with Tamoxifen] affects the expression of UGT1A1 mRNA (PMID 29974145)
- Quercetin promotes the reaction [Tamoxifen results in decreased expression of VEGFA mRNA] (PMID 15067354)

Effects on cell and tissue processes:
- Tamoxifen inhibits the reaction [Nitroprusside results in increased apoptotic process], in Osteoblasts, Cell Line (PMID 15748701)
- Tamoxifen results in increased apoptotic process, in Pituitary Gland, Cell Line, Tumor (PMID 12169386)
- Tamoxifen results in increased apoptotic process, in Mammary Glands, Human, Cell Line, Tumor (PMID 12721755)
- Medroxyprogesterone Acetate promotes the reaction [Tamoxifen results in increased autophagy], in Mammary Glands, Animal, Cell Line, Tumor (PMID 11872957)
- Tamoxifen results in increased autophagy, in Mammary Glands, Animal, Cell Line, Tumor (PMID 11872957)
- Tamoxifen inhibits the reaction [FKRP protein mutant form results in decreased bone mineralization], in Femur (PMID 29571322)
- Tamoxifen inhibits the reaction [FKRP protein mutant form results in decreased bone mineralization], in Tibia (PMID 29571322)
- Tamoxifen affects calcium channel activity, in Myocytes, Cardiac, Cells, Cultured (PMID 24205315)
- Tamoxifen affects cardiac muscle cell contraction, in Myocytes, Cardiac, Cells, Cultured (PMID 24205315)
- [Tamoxifen co-treated with BRCA1 gene mutant form] results in increased cell population proliferation, in Mammary Glands, Animal, Epithelium (PMID 15750629)
- Tamoxifen inhibits the reaction [Estrogens results in increased cell population proliferation], in Fibroblasts, Cell Line (PMID 2936615)
- Tamoxifen inhibits the reaction [Mifepristone results in increased cell population proliferation], in Mammary Glands, Animal, Tumor Cells, Cultured (PMID 20535544)
- Tamoxifen inhibits the reaction [VEGFA protein results in increased cell population proliferation], in Endothelial Cells (PMID 11735166)
- Tamoxifen results in decreased cell population proliferation, in Pituitary Gland, Cell Line, Tumor (PMID 12169386)
- Tamoxifen results in decreased cell population proliferation, in Endothelial Cells (PMID 7923186)
- Tamoxifen results in decreased cell population proliferation, in T-Lymphocytes (PMID 19031437)
- Tamoxifen results in increased cell population proliferation, in Uterus, Epithelial Cells (PMID 15642790)
- Tamoxifen inhibits the reaction [FKRP protein mutant form results in increased collagen fibril organization], in Leg, Muscle, Skeletal (PMID 29571322)
- Tamoxifen inhibits the reaction [FKRP protein mutant form results in increased collagen fibril organization], in Quadriceps Muscle (PMID 29571322)
- Tamoxifen inhibits the reaction [FKRP protein mutant form results in increased collagen fibril organization], in Diaphragm (PMID 29571322)
- Tamoxifen inhibits the reaction [FKRP protein mutant form results in increased collagen fibril organization], in Heart (PMID 29571322)
- Tamoxifen inhibits the reaction [FKRP protein mutant form results in increased collagen fibril organization], in Hamstring Muscles (PMID 29571322)
- Tamoxifen results in increased DNA modification, in Liver (PMID 25123088)
- Tamoxifen affects eating behavior (PMID 38191086)
- [Vitamin D co-treated with Tamoxifen] affects eating behavior (PMID 38191086)
- Tamoxifen results in decreased female gonad development, in Ovary (PMID 28248286)
- Tamoxifen results in decreased female pregnancy, in Uterus (PMID 28248286)
- Tamoxifen affects fumarate metabolic process, in Liver (PMID 29974145)
- Tamoxifen inhibits the reaction [manganese chloride affects glutathione metabolic process], in Brain (PMID 29183790)
- Tamoxifen inhibits the reaction [[manganese chloride affects glutathione metabolic process] which results in decreased abundance of Glutathione], in Brain (PMID 29183790)
- Tamoxifen results in decreased lactate biosynthetic process, in Liver (PMID 29974145)
- Tamoxifen results in decreased L-ascorbic acid biosynthetic process, in Liver (PMID 29974145)
- [Tamoxifen co-treated with Carbon Tetrachloride] results in increased leukocyte migration involved in inflammatory response, in Liver (PMID 29974145)
- Tamoxifen inhibits the reaction [FKRP protein mutant form results in increased leukocyte migration involved in inflammatory response], in Leg, Muscle, Skeletal (PMID 29571322)
- Tamoxifen inhibits the reaction [FKRP protein mutant form results in increased leukocyte migration involved in inflammatory response], in Diaphragm (PMID 29571322)
- Tamoxifen results in increased lipid droplet formation, in Liver (PMID 38191086)
- Vitamin D inhibits the reaction [Tamoxifen results in increased lipid droplet formation], in Liver (PMID 38191086)
- fatostatin inhibits the reaction [Tamoxifen results in increased lipid import into cell], in Liver, Hepatocytes, Cell Line (PMID 35944649)
- Tamoxifen results in increased lipid import into cell, in Liver, Hepatocytes, Cell Line (PMID 35944649)
- Tamoxifen inhibits the reaction [manganese chloride results in increased lipid oxidation], in Brain (PMID 29183790)
- Tamoxifen inhibits the reaction [[manganese chloride results in increased lipid oxidation] which results in increased abundance of Malondialdehyde], in Brain (PMID 29183790)
- Tamoxifen inhibits the reaction [FKRP protein mutant form affects locomotion], in Leg (PMID 29571322)
- PPARG mRNA promotes the reaction [Tamoxifen results in decreased low-density lipoprotein particle clearance], in Macrophages, Peritoneal, Cells, Cultured (PMID 27358406)
- PPARG mRNA promotes the reaction [[Tamoxifen results in decreased low-density lipoprotein particle clearance] which results in decreased uptake of malondialdehyde-low density lipoprotein, human], in Macrophages, Peritoneal, Cells, Cultured (PMID 27358406)
- Tamoxifen inhibits the reaction [Buthionine Sulfoximine results in increased low-density lipoprotein particle clearance], in Macrophages, Peritoneal, Cells, Cultured (PMID 27358406)
- Tamoxifen inhibits the reaction [[Buthionine Sulfoximine results in increased low-density lipoprotein particle clearance] which results in increased uptake of malondialdehyde-low density lipoprotein, human], in Macrophages, Peritoneal, Cells, Cultured (PMID 27358406)
- [Tamoxifen results in decreased expression of CD36 protein] which results in decreased low-density lipoprotein particle clearance, in Macrophages, Peritoneal, Cells, Cultured (PMID 27358406)
- [[Tamoxifen results in decreased expression of CD36 protein] which results in decreased low-density lipoprotein particle clearance] which results in decreased uptake of malondialdehyde-low density lipoprotein, human, in Macrophages, Peritoneal, Cells, Cultured (PMID 27358406)
- Tamoxifen results in decreased low-density lipoprotein particle clearance, in Macrophages, Peritoneal, Cells, Cultured (PMID 27358406)
- [Tamoxifen results in decreased low-density lipoprotein particle clearance] which results in decreased uptake of malondialdehyde-low density lipoprotein, human, in Macrophages, Peritoneal, Cells, Cultured (PMID 27358406)
- Tamoxifen results in decreased luteinization, in Uterus (PMID 28248286)
- Tamoxifen results in decreased lymphocyte activation, in T-Lymphocytes (PMID 19031437)
- Tamoxifen inhibits the reaction [ESR1 protein mutant form results in decreased male gonad development], in Seminiferous Tubules (PMID 23213263)
- Tamoxifen inhibits the reaction [ESR1 protein mutant form results in decreased male gonad development], in Rete Testis (PMID 23213263)
- [Carbon Tetrachloride co-treated with Tamoxifen] affects methionine biosynthetic process, in Liver (PMID 29974145)
- Tamoxifen inhibits the reaction [FKRP protein mutant form affects muscle cell cellular homeostasis], in Leg, Muscle, Skeletal (PMID 29571322)
- Tamoxifen inhibits the reaction [Carbon Tetrachloride results in increased necrotic cell death], in Liver (PMID 29974145)
- Tamoxifen inhibits the reaction [FKRP protein mutant form results in increased necrotic cell death], in Diaphragm (PMID 29571322)
- Tamoxifen results in increased negative regulation of cell population proliferation, in Cell Line, Tumor (PMID 23159075)
- Tamoxifen inhibits the reaction [manganese chloride results in increased negative regulation of locomotion involved in locomotory behavior] (PMID 29183790)
- Tamoxifen inhibits the reaction [bisphenol A inhibits the reaction [[lipopolysaccharide, Escherichia coli O111 B4 results in increased nitric oxide biosynthetic process] which results in increased secretion of Nitric Oxide]], in RAW 264.7 Cells (PMID 31416231)
- Tamoxifen inhibits the reaction [Estradiol inhibits the reaction [[lipopolysaccharide, Escherichia coli O111 B4 results in increased nitric oxide biosynthetic process] which results in increased secretion of Nitric Oxide]], in RAW 264.7 Cells (PMID 31416231)
- [Allura Red AC Dye co-treated with Tamoxifen] results in increased positive regulation of apoptotic process, in Cecum, Epithelial Cells (PMID 35468944)
- Tamoxifen inhibits the reaction [Resveratrol promotes the reaction [enterotoxin B, staphylococcal affects positive regulation of apoptotic process]], in Spleen, Leukocytes, Cells, Cultured (PMID 22646800)
- Tamoxifen results in increased positive regulation of cell population proliferation, in Bone Marrow, Dendritic Cells, Cells, Cultured (PMID 28811679)
- LDLR protein promotes the reaction [Tamoxifen results in increased positive regulation of cholesterol import], in Liver, Hepatocytes, Cell Line (PMID 35944649)
- SREBF2 protein promotes the reaction [Tamoxifen results in increased positive regulation of cholesterol import], in Liver, Hepatocytes, Cell Line (PMID 35944649)
- Tamoxifen results in increased positive regulation of cholesterol import, in Liver, Hepatocytes, Cell Line (PMID 35944649)
- Tamoxifen inhibits the reaction [CSF2 protein results in increased positive regulation of dendritic cell differentiation], in Bone Marrow, Dendritic Cells, Cells, Cultured (PMID 28811679)
- [Allura Red AC Dye co-treated with Tamoxifen] results in increased positive regulation of inflammatory response, in Cecum (PMID 35468944)
- Tamoxifen inhibits the reaction [CpG ODN 1826 results in increased positive regulation of interleukin-12 production], in Bone Marrow, Dendritic Cells, Cells, Cultured (PMID 28811679)
- Tamoxifen inhibits the reaction [Estradiol results in increased positive regulation of mitochondrial membrane potential], in Spermatogonia, Spermatocytes, Spermatids, Cells, Cultured (PMID 15545282)
- Tamoxifen inhibits the reaction [manganese chloride results in increased positive regulation of neuron death], in Substantia Nigra, Dopaminergic Neurons (PMID 29183790)
- Tamoxifen results in decreased positive regulation of ovarian follicle development, in Uterus (PMID 28248286)
- Tamoxifen results in increased positive regulation of receptor-mediated endocytosis involved in cholesterol transport, in Liver, Hepatocytes, Cell Line (PMID 35944649)
- Tamoxifen inhibits the reaction [FKRP protein mutant form affects regulation of heart rate], in Diaphragm (PMID 29571322)
- Tamoxifen affects relaxation of cardiac muscle, in Myocytes, Cardiac, Cells, Cultured (PMID 24205315)
- Tamoxifen inhibits the reaction [FKRP protein mutant form results in decreased respiratory gaseous exchange by respiratory system], in Diaphragm (PMID 29571322)
- [Ivermectin results in increased response to antineoplastic agent] which results in increased susceptibility to Tamoxifen, in Mammary Glands, Animal, Cell Line, Tumor (PMID 26078298)
- [selamectin results in increased response to antineoplastic agent] which results in increased susceptibility to Tamoxifen, in Mammary Glands, Animal, Cell Line, Tumor (PMID 26078298)
- Tamoxifen inhibits the reaction [FKRP protein mutant form results in increased skeletal muscle hypertrophy], in Leg, Muscle, Skeletal (PMID 29571322)
- Tamoxifen results in decreased taurine biosynthetic process, in Liver (PMID 29974145)
- Tamoxifen affects triglyceride metabolic process, in Liver (PMID 38191086)
- [Tamoxifen affects triglyceride metabolic process] which results in increased abundance of Triglycerides, in Liver (PMID 38191086)
- Vitamin D inhibits the reaction [[Tamoxifen affects triglyceride metabolic process] which results in increased abundance of Triglycerides], in Liver (PMID 38191086)
- Tamoxifen results in decreased uterus development, in Uterus (PMID 28248286)
